Pathway figure: Proposed mechanism for ERK1/2 activation as a key signaling pathway targeted by PTHrP(1-36) through interaction with EGFR, TGFB, and VEGF in renal tubuloepithelial cells
Paper: Parathyroid Hormone–Related Protein Promotes Epithelial–Mesenchymal Transition. Juan Antonio Ardura, et al. J Am Soc Nephrol. 2010 Feb;21(2):237-248. PMC2834553, Figure 12
Candidate Homo sapiens genes, from OCR of the figure and alias matching: PRKCB, SRC, PRKCE, TGFB2, PRKCQ, VEGFB, KDR, PRKD3, PRKCA, TGFBR2, PRKCD, TGFB1, MAP2K2, MAPK3, VEGFA, VEGFC, FLT4, PRKCI, MAPK1, PRKCG, MAP2K1, EGFR, TGFBR1, PRKCZ, TGFB3, FLT1, VEGFD, PTH1R, PGF, PRKCH, TGFBR3

Caption: Proposed mechanism for ERK1/2 activation as a key signaling pathway targeted by PTHrP(1-36) through interaction with EGFR, TGF-β, and VEGF in renal tubuloepithelial cells.
